CD1B: pathway-derived functional interactions
Reactome functional interaction network. Organism: Homo sapiens.

CD1B is functionally linked, without direction, to [same complex, shared input] CD247, CD3D, CD3E, CD3G, TRAC, TRAV19, TRAV29DV5, TRAV8-4, TRBC1, TRBV12-3, TRBV7-9.
CD1B is functionally linked, without direction, to [same complex] B2M.